Reaction: reduced [NADPH--hemoprotein reductase] + (S)-scoulerine + O2 = oxidized [NADPH--hemoprotein reductase] + (S)-nandinine + 2 H2O
Not balanced or not checked.
Compounds:
- reduced [NADPH--hemoprotein reductase] (MNXM1090405; rheaG:11964)
- (S)-scoulerine (MNXM1302; chebi:17129), C19H21NO4, charge 0, SMILES COC1=CC2=C(C=C1O)[C@@H]1CC3=C(CN1CC2)C(O)=C(OC)C=C3
- O2 (MNXM735438; chebi:15379), O2, charge 0, SMILES O=O
- oxidized [NADPH--hemoprotein reductase] (MNXM1090406; rheaG:11965)
- (S)-nandinine (MNXM148578; chebi:132749), C19H19NO4, charge 0, SMILES COC1=C(O)C2=C(C=C1)C[C@H]1C3=C(C=C4OCOC4=C3)CCN1C2
- H2O (WATER; mnx:WATER), H2O, charge 0, SMILES [H]O[H]

The same reaction in each source database:
- Rhea: (S)-scoulerine + reduced [NADPH--hemoprotein reductase] + O2 = (S)-nandinine + oxidized [NADPH--hemoprotein reductase] + 2 H2O + H(+)

Names: (S)-nandinine synthase
EC numbers: 1.14.19.73 ((S)-nandinine synthase)
Source identifiers: Rhea 50364
MetaNetX MNXR169491
